sulfoquinovosyl diacylglycerol biosynthesis

Source: MetaCyc pathway diagram

Processes:
1. UDP-α-D-glucose + sulfite + H+ => UDP-α-D-sulfoquinovopyranose + H2O
   catalysed by: SQD1; SqdB
2. UDP-α-D-sulfoquinovopyranose + a 1,2-diacyl-sn-glycerol => UDP + H+ + an 6-sulfo-α-D-quinovosyl diacylglycerol
   catalysed by: SqdX; SqdD; SQD2 [chloroplast]

Identifier: PWYQT-4427
